AT5G07571, Oleosin family protein (Arabidopsis thaliana)
========================================================

Lipid-related gene in the LIPID MAPS Proteome Database (LMP010703). Gene ID 6240912. UniProt F4K829.

GO component: integral component of membrane (IEA); monolayer-surrounded lipid storage body (IEA)
Domains: Oleosin